# Tnnc1 (troponin C1, slow skeletal and cardiac type)

Organism: Rattus norvegicus
Source: PhosphoSitePlus regulatory sites

Modified sites with a known effect (1):
- S89 phosphorylation: VRCMKDDsKGKSEEE | function: protein conformation | note: T204E mutant blunts Ca2+ sensitivity, PKC phosphorylation of these residues  can increase or decrease Ca2+ sensitivity and cardiac regulation | PMID 24708997

Protein type: Calcium-binding; Motility/polarity/chemotaxis
UniProt: Q4PP99
